MNXR196157: 5-formyluracil,2-oxoglutarate:oxygen oxidoreductase

Reaction: 2-oxoglutarate + 5-formyluracil + O2 = Uracil 5-carboxylate + CO2 + H(+) + succinate
Mass and charge balanced.
Compounds:
- 2-oxoglutarate (MNXM1368744; chebi:16810), C5H4O5, charge -2, SMILES O=C([O-])CCC(=O)C(=O)[O-]
- 5-formyluracil (MNXM4866; chebi:80961), C5H4N2O3, charge 0, SMILES O=CC1=CNC(=O)NC1=O
- O2 (MNXM735438; chebi:15379), O2, charge 0, SMILES O=O
- Uracil 5-carboxylate (MNXM1369036; seedM:cpd01938), C5H3N2O4, charge -1, SMILES O=C1N=CC(C(=O)[O-])C(=O)N1
- CO2 (MNXM13; chebi:16526), CO2, charge 0, SMILES O=C=O
- H(+) (MNXM1; mnx:PROTON), H, charge 1, SMILES [H+]
- succinate (MNXM25; chebi:30031), C4H4O4, charge -2, SMILES O=C([O-])CCC(=O)[O-]
EC numbers: 1.14.11.6 (thymine dioxygenase)

The same reaction in each source database:
- ModelSEED rxn13969 (5-formyluracil,2-oxoglutarate:oxygen oxidoreductase; R08611): O2 + 2-Oxoglutarate + 5-Formyluracil = CO2 + Succinate + H+ + Uracil 5-carboxylate
- ModelSEED rxn32305 (5-formyluracil,2-oxoglutarate:oxygen oxidoreductase; rxn1009_p): O2 + 2-Oxoglutarate + 5-Formyluracil = CO2 + Succinate + H+ + Uracil 5-carboxylate
